UDP-6-sulfoquinovose (cpd08358) in ModelSEED biochemistry

formula C15H21N2O19P2S, charge -3, mass 627.0; SMILES O=c1ccn([C@@H]2O[C@H](COP(=O)([O-])OP(=O)([O-])O[C@H]3O[C@H](CS(=O)(=O)[O-])[C@@H](O)[C@H](O)[C@H]3O)[C@@H](O)[C@H]2O)c(=O)[nH]1; InChIKey FQANCGQCBCUSMI-JZMIEXBBSA-K

Synonyms: UDP-alpha-D-6-sulfoquinovose; UDP-alpha-D-sulfoquinovopyranose; UDP-alpha-D-sulfoquinovose; UDP-sulfoquinovose; uridine 5'-[3-(6-deoxy-6-sulfonato-alpha-D-glucopyranosyl) diphosphate]; uridine 5'-[3-(6-sulfonato-alpha-D-quinovopyranosyl) diphosphate]

KEGG C11521; MetaCyc UDP-SULFOQUINOVOSE; ChEBI 60009; BiGG udpsq

Formed in:
- UDP-6-sulfoquinovose [outside] <=> UDP-6-sulfoquinovose [inside] (rxn29915)
Consumed in:
- H2O + UDP-6-sulfoquinovose => UDP-glucose + Sulfite (rxn04027, EC 3.13.1.1)
- UDP-6-sulfoquinovose + 1,2-Diacyl-sn-glycerol <=> UDP + H+ + SQDG (rxn07172, EC 2.4.1.-)
- UDP-6-sulfoquinovose + 1,2-Diacyl-sn-glycerol <=> UDP + H+ + SULFOQUINOVOSYLDIACYLGLYCEROL (rxn22649)
- H2O + Glycerol-3-phosphate + UDP-6-sulfoquinovose + 2 d <=> Phosphate + 2 CoA + Sulfoquinovosyldiacyglycerol + Uracil Diphosphate (rxn33924, EC 2.3.1.15, 2.3.1.51)
- UDP-6-sulfoquinovose + 1,2-Diacyl-sn-glycerol dihexadecanoyl <=> UDP + H+ + Sulfoquinovosyldiacylglycerol (dihexadecanoyl, n-C16:0) (rxn35088)
- UDP-6-sulfoquinovose + 1,2-Diacyl-sn-glycerol (1-(11Z)-octadecenoyl,2-hexadecanoyl, 18:1(11Z)/16:0) <=> UDP + H+ + Sulfoquinovosyldiacylglycerol (1-(11Z)-octadecenoyl,2-hexadecanoyl, 18:1(11Z)/16:0) (rxn35089)
- UDP-6-sulfoquinovose + 1,2-Diacyl-sn-glycerol (1-(9Z)-octadecenoyl,2-hexadecanoyl, 18:1(9Z)/16:0) <=> UDP + H+ + Sulfoquinovosyldiacylglycerol (1-(9Z)-octadecenoyl,2-hexadecanoyl, 18:1(9Z)/16:0) (rxn35090)
- UDP-6-sulfoquinovose + 1,2-Diacyl-sn-glycerol <=> UDP + H+ + SQDG (rxn39776)
- UDP-6-sulfoquinovose + 1,2-Diacyl-sn-glycerol <=> UDP + H+ (rxn44636, EC 2.4.1.M2)
- UDP-6-sulfoquinovose + a 1,2-diacyl-sn-glycerol <=> UDP + H+ + SQDG (rxn52809)